Relations of Homo sapiens ADH4 in KEGG, through Pathway Commons
These relations were computed from reaction records, so a cited paper may support only one of the underlying steps.

ADH4 catalyses a step that follows the step catalysed by DERA; LDHD.
ADH4 catalyses a step that precedes the step catalysed by DERA; LDHD.